Reactions and enzymes of one metabolic pathway
1. Chorismate = prephenate
   enzyme: chorismate mutase (EC 5.4.99.5) [Saccharomyces cerevisiae S288C ARO7; Escherichia coli K-12 pheA, tyrA; Arabidopsis thaliana CM1, CM2, CM3; Bacillus subtilis subsp. subtilis str. 168 aroA, aroH]
   note: natural substrates
   ids: KEGG R01715; MetaCyc CHORISMATEMUT-RXN; SABIO-RK 1827; BRENDA BR252
2. L-phenylalanine + 2-oxoglutarate = phenylpyruvate + L-glutamate
   enzyme: aspartate transaminase (EC 2.6.1.1) [Homo sapiens GOT1L1, GOT1, GOT2; Mus musculus Got1l1, Got1, Got2; Saccharomyces cerevisiae S288C AAT2, AAT1; Escherichia coli K-12 aspC; Arabidopsis thaliana ASP1, ASP2, ASP3, ASP4, ASP5, PAT; Bacillus subtilis subsp. subtilis str. 168 aspB, yhdR]; diiodotyrosine transaminase (EC 2.6.1.24); tryptophan transaminase (EC 2.6.1.27) [Arabidopsis thaliana ISS1, TAA1, TAR1, TAR2]; 2-aminoadipate transaminase (EC 2.6.1.39) [Homo sapiens AADAT; Mus musculus Aadat; Saccharomyces cerevisiae S288C ARO8]; branched-chain-amino-acid transaminase (EC 2.6.1.42) [Homo sapiens BCAT1, BCAT2; Mus musculus Bcat1, Bcat2; Saccharomyces cerevisiae S288C BAT1, BAT2; Escherichia coli K-12 ilvE; Arabidopsis thaliana BCAT1, BCAT2, BCAT3, BCAT5, BCAT6; Bacillus subtilis subsp. subtilis str. 168 ilvE, ilvK]; tyrosine transaminase (EC 2.6.1.5) [Homo sapiens TAT; Mus musculus Tat; Arabidopsis thaliana ISS1, TAT]; aromatic-amino-acid transaminase (EC 2.6.1.57) [Saccharomyces cerevisiae S288C ARO8, ARO9; Escherichia coli K-12 tyrB]; aromatic-amino-acid-glyoxylate transaminase (EC 2.6.1.60); glutamine-phenylpyruvate transaminase (EC 2.6.1.64) [Homo sapiens KYAT1; Mus musculus Kyat1]; kynurenine-oxoglutarate transaminase (EC 2.6.1.7) [Homo sapiens AADAT, GOT2, KYAT1, KYAT3; Mus musculus Aadat, Got2, Kyat1, Kyat3; Saccharomyces cerevisiae S288C ARO9, BNA3]; aspartate-phenylpyruvate transaminase (EC 2.6.1.70); glutamate-prephenate aminotransferase (EC 2.6.1.79) [Arabidopsis thaliana PAT]; histidinol-phosphate transaminase (EC 2.6.1.9) [Saccharomyces cerevisiae S288C HIS5; Escherichia coli K-12 hisC; Arabidopsis thaliana HISN6A, HISN6B; Bacillus subtilis subsp. subtilis str. 168 hisC]; 2-aminobutyrate-2-oxoglutarate transaminase (EC 2.6.1.B23)
   note: Evidence suggests that in mammals mitochondrial aspartate aminotransferase (EC 2.6.1.1) catalyzes this reaction in the degradation of |FRAME: PHE| |CITS: [4623131] [16640556] [17442055]|.; natural substrates
   ids: KEGG R00694; MetaCyc RXN-10814; SABIO-RK 1074; BRENDA BS353519
3. prephenate = phenylpyruvate + H2O + CO2
   enzyme: prephenate dehydratase (EC 4.2.1.51) [Saccharomyces cerevisiae S288C PHA2; Escherichia coli K-12 pheA; Arabidopsis thaliana ADT1, ADT2, ADT6; Bacillus subtilis subsp. subtilis str. 168 pheA]; arogenate dehydratase (EC 4.2.1.91) [Arabidopsis thaliana ADT1, ADT2, ADT3, ADT4, ADT5, ADT6]
   note: natural substrates
   ids: KEGG R01373; MetaCyc PREPHENATEDEHYDRAT-RXN; SABIO-RK 1575; BRENDA BR3398
Gene names in square brackets are Swiss-Prot proteins with that EC number.

Pathway: L-phenylalanine biosynthesis I (MetaCyc pathway; reactions matched in BKMS-react)